Alternative assimilation pathways of d-arabitol with an example of the measured and expected labeling of Rib5P
Charting the Metabolic Landscape of the Facultative Methylotroph Bacillus methanolicus. Baudoin Delépine, et al. mSystems. 2020 Sep-Oct;5(5):e00745-20. PMC7511216, FIG 1

Alternative assimilation pathways of d-arabitol with an example of the measured and expected labeling of Rib5P. Arabitol entry point into the metabolism is expected to be Ribu5P or Xyl5P, depending on the substrate specificity of the PTS system and arabitol phosphate dehydrogenase. Taking [5-13C]arabitol as an example, we show that the labeling of downstream metabolites can be used to identify which pathway is operating in vivo (Ribu5P, orange; Xyl5P, blue). We exemplify our approach with one data point: the NMR-specific enrichment of Rib5P and the associated estimates from the best fit of different scenarios in which PTS1 or PTS5 are allowed to carry flux in the model (bar plot). Unlike the others, the model in which only PTS5 was allowed to carry flux did not fit the data (red cross mark [✘]). Circles are carbon atoms: solid for 13C (●), empty for 12C (○), dotted when irrelevant.
